poly(hexamethylenebiguanidinium)
Mus musculus, Comparative Toxicogenomics Database, MeSH C107145

Poly(hexamethylenebiguanidinium) results in increased expression of protein:
- Il1a, Tnf (PMID 25111876)

Effects on cell and tissue processes:
- poly(hexamethylenebiguanidinium) results in increased positive regulation of cell death, in Neural Stem Cells, Cell Line, Tumor (PMID 25111876)
